MNXR153544: Release of Fe(III) from ferric 2,3-dihydroxybenzoylserine

Reaction: Fe(3+) + N-(2,3-dihydroxybenzoyl)-L-serine = Ferric 2,3-dihydroxybenzoylserine
Not balanced or not checked.

The same reaction in each source database:
- BiGG FE3DHBZR (Release of Fe(III) from ferric 2,3-dihydroxybenzoylserine): 2,3-dihydroxybenzoylserine + Iron (Fe3+) = Ferric 2,3-dihydroxybenzoylserine
